MNXR117178: fatty-acid peroxygenase

Reaction: a 3- or 2-hydroxy fatty acid + H2O = H2O2 + a fatty acid
Not balanced or not checked.
EC numbers: 1.11.2.4 (fatty-acid peroxygenase)

The same reaction in each source database:
- MetaCyc RXN-11820: a fatty acid + hydrogen peroxide => a 3- or 2-hydroxy fatty acid + H2O
